Participants:
- L-hexahomomethionine [L-hexahomomethionine zwitterion]: CHEBI:134636; formula C11H23NO2S, charge 0; SMILES CSCCCCCCCC[C@H]([NH3+])C(=O)[O-]
- reduced [NADPH--hemoprotein reductase]: GENERIC:11964; reactive part FMNH2 (CHEBI:57618)
- O2 [dioxygen]: CHEBI:15379; formula O2, charge 0; SMILES O=O
- N-hydroxy-L-hexahomomethionine [N-hydroxy-L-hexahomomethioninate]: CHEBI:134672; formula C11H22NO3S, charge -1; SMILES CSCCCCCCCC[C@H](NO)C(=O)[O-]
- oxidized [NADPH--hemoprotein reductase]: GENERIC:11965; reactive part FMN (CHEBI:58210)
- H2O [water]: CHEBI:15377; formula H2O, charge 0; SMILES O
- 2 x H(+) [hydron]: CHEBI:15378; formula H, charge 1; SMILES [H+]
Reaction SMILES (left to right): CSCCCCCCCC[C@H]([NH3+])C(=O)[O-].CC1=C(C)C=C2C(=C1)NC1=C(NC(=O)NC1=O)N2C[C@H](O)[C@H](O)[C@H](O)COP(=O)([O-])[O-].O=O>>CSCCCCCCCC[C@H](NO)C(=O)[O-].CC1=C(C)C=C2C(=C1)/N=C1/C(=O)[N-]C(=O)N=C1N2C[C@H](O)[C@H](O)[C@H](O)COP(=O)([O-])[O-].[H]O[H].[H+].[H+]
Status: approved, chemically balanced.

Literature: PMID:12609033, PMID:11133994

These participants make up RHEA:25747: L-hexahomomethionine + reduced [NADPH--hemoprotein reductase] + O2 = N-hydroxy-L-hexahomomethionine + oxidized [NADPH--hemoprotein reductase] + H2O + 2 H(+)
Cross-references: MetaCyc RXN-13027
Comment: RHEA:25747 part of RHEA:33295
Specific form of: an L-polyhomomethionine + reduced [NADPH--hemoprotein reductase] + O2 = an L-N-hydroxypolyhomomethionine + oxidized [NADPH--hemoprotein reductase] + H2O + 2 H(+) (RHEA:24320)
